Glutathione biosynthesis in Streptococcus thermophilus (strain ATCC BAA-250 / LMG 18311)

Class: Sulfur metabolism

Sub-pathway: glutathione from L-cysteine and L-glutamate
Step 1 of 2: Glutathione biosynthesis bifunctional protein GshAB, gene gshAB (stu1413), UniProt Q5M3J8, EC 6.3.2.2, 6.3.2.3
  L-cysteine + L-glutamate + ATP = gamma-L-glutamyl-L-cysteine + ADP + phosphate + H(+) [RHEA:13285]
  gamma-L-glutamyl-L-cysteine + glycine + ATP = glutathione + ADP + phosphate + H(+) [RHEA:13557]
  Cofactors: Mg(2+), Mn(2+)
  Evidence for the pathway: by sequence model
Step 2 of 2: Glutathione biosynthesis bifunctional protein GshAB, gene gshAB (stu1413), UniProt Q5M3J8, EC 6.3.2.2, 6.3.2.3
  L-cysteine + L-glutamate + ATP = gamma-L-glutamyl-L-cysteine + ADP + phosphate + H(+) [RHEA:13285]
  gamma-L-glutamyl-L-cysteine + glycine + ATP = glutathione + ADP + phosphate + H(+) [RHEA:13557]
  Cofactors: Mg(2+), Mn(2+)
  Function: Synthesizes glutathione from L-glutamate and L-cysteine via gamma-L-glutamyl-L-cysteine.
  Evidence for the pathway: by sequence model
